Organisms with evidence: Lactuca sativa, Arabidopsis thaliana, Solanum lycopersicum, Oryza sativa Japonica Group
Source: MetaCyc

Reaction steps:
1. all-trans-lycopene => δ-carotene (EC 5.5.1.18)
   enzyme: trans-lycopene ε-cyclase [Lactuca sativa], encoded by LCYe (Q9AXK7)
   enzyme: lycopene ε cyclase [Arabidopsis thaliana], encoded by LUT2 (At5g57030); located in plastid
   enzyme: trans-lycopene ε-cyclase [Solanum lycopersicum], encoded by CrtL-e (O65837)
2. δ-carotene => α-carotene (EC 5.5.1.19)
   enzyme: δ-carotene β-cyclase [Solanum lycopersicum], encoded by CrtL-b (Q43503)
   enzyme: δ-carotene β-cyclase [Oryza sativa], encoded by LYCb (Q6YUU2); cofactors: FADH2

Genes (5): LCYe, LUT2, CrtL-e, CrtL-b, LYCb

This is the pathway α-carotene biosynthesis

Identifier: PWY-5946
Synonyms: α-carotene biosynthesis
Pathway class: C40 Carotenoid Biosynthesis
Part of: superpathway of carotenoid biosynthesis in plants
Linked pathways: all-trans-lycopene -> trans-lycopene biosynthesis II (oxygenic phototrophs and green sulfur bacteria)
Expected taxonomic range: Fungi; Rhodophyta; Chlorophyta; Cyanobacteriota; Viridiplantae
